EC 1.2.5.3: aerobic carbon monoxide dehydrogenase (BRENDA) (part 2 of 3)
Reaction: CO + a quinone + H2O = CO2 + a quinol

Inhibitors (-):
- thiol inhibition of CO dehydrogenase; Afipia carboxidovorans [Hille 2015]
- iodoacetamide (yields di(carboxamidomethyl)molybdopterin cytosine dinucleotide from reaction with the molybdenum cofactor); Bradyrhizobium japonicum [Lorite 2000]
- n-butylisocyanide; Afipia carboxidovorans, Hydrogenophaga pseudoflava [Stein 2014]
- n-butylisonitrile; Afipia carboxidovorans [Hille 2015]

KM:
- rapid reaction kinetics, steady-state kinetics; Afipia carboxidovorans [Zhang 2010]
- 0.00052 mM for CO (pH 7.2, 30°C); Afipia carboxidovorans [Kaufmann 2018]
- 0.0107 mM for CO (pH 7.2, 25°C); Afipia carboxidovorans [Zhang 2010]

kcat:
- 10.6 s-1 for CO (pH 7.2, 30°C); Afipia carboxidovorans [Kaufmann 2018]
- 51.1 s-1 for CO (pH 7.2, 25°C, reductive half-reaction of enzyme CODH with CO); Afipia carboxidovorans [Zhang 2010]
- 93.3 s-1 for CO (pH 7.2, 25°C); Afipia carboxidovorans [Zhang 2010]

Specific activity:
- 0.058 µmol/min/mg (purified enzyme, pH 7.5, 30°C); Bradyrhizobium japonicum [Lorite 2000]
- 0.3 µmol/min/mg (recombinant purified enzyme, pH 7.2, 30°C); Afipia carboxidovorans [Kaufmann 2018]
- 0.96 µmol/min/mg (purified native enzyme, pH 8.0, 95°C, using 1 mM methyl blue as electron acceptor); Aeropyrum pernix [Nishimura 2010]
- 2.1 µmol/min/mg (purified native enzyme, pH 8.0, 95°C, using 1 mM methyl viologen as electron acceptor); Aeropyrum pernix [Nishimura 2010]
- 2.45 µmol/min/mg (purified native enzyme, pH 8.0, 95°C, using 1 mM NADP+ as electron acceptor); Aeropyrum pernix [Nishimura 2010]
- 2.47 µmol/min/mg (purified ative enzyme, pH 8.0, 95°C, using 1 mM NAD+ as electron acceptor); Aeropyrum pernix [Nishimura 2010]
- 2.6 µmol/min/mg (recombinant purified enzyme, reconstitution of the active site with sulfur and copper, pH 7.2, 30°C); Afipia carboxidovorans [Kaufmann 2018]

Function:
- mechanism of Mo/Cu carbon monoxide dehydrogenase, electronic structure contributions to reactivity, overview; Hydrogenophaga pseudoflava, Afipia carboxidovorans [Stein 2014]
- structure analysis and architecture of enzyme synthesized at high (Moplus CODH) and low intracellular molybdenum content (Mominus CODH), both sources are structurally very much conserved and show the same overall fold, architecture and arrangements of the molybdopterin-cytosine-dinucleotide-type of molybdenum cofactor, the type I and type II [2Fe-2S] clusters and the flavinadenine dinucleotide. The different side-chain conformations of the active-site residues S-selanyl-Cys385 and Glu757 in Moplus and Mominus CODH indicate a side-chain flexibility and a function of the Mo ion in the proper orientation of both residues. The structure of the catalytically inactive Mominus CODH indicates that an intracellular Mo-deficiency affects exclusively the active site of the enzyme as an incomplete non-functional molybdenum cofactor is synthesized. The 5'-CDP residue is present in Mominus CODH, whereas the Mo-pyranopterin moiety is absent. In Moplus CODH the selenium faces the Mo ion and flips away from the Mo site in Mominus CODH. Active site structure, overview; Hydrogenophaga pseudoflava [Hanzelmann 2000]
- the enzyme has a unique heterobimetallic Mo/Cu active site, mass spectrometric and EPR spectra analysis, overview. Key to the catalytic mechanism of the CODH site is the electronic communication between the Mo and Cu atoms; Afipia carboxidovorans [Gourlay 2006]
- the enzyme is noncanonical in terms of the structure of the molybdenum center, the nature of the reaction catalyzed, the type of redox-active centers that are found, or some combination of these. The active site is located in the large subunit; Afipia carboxidovorans [Wilcoxen 2011a]
- the enzyme possesses a deeply buried binuclear center of CO dehydrogenase activity; Afipia carboxidovorans [Hille 2015]
- evolution (CO dehydrogenase is a member of the xanthine oxidase family); Afipia carboxidovorans [Dobbek 1999]
- evolution (CODH enzymes are classified into two groups, Ni-CODH and Mo-CODH, based on the type of metal in the active center. The Ni-CODH active center is constructed from nickel, iron, and sulfur clusters. Ni-CODH is distributed among anaerobic carboxydotrophs. The Mo-CODH active center contains molybdenum. Aerobic carboxydotrophs use Mo-CODH. The CODH protein isolated from Aeropyrum pernix is a distinct type of archaeal Mo-CODH. Phylogenetic analysis, overview); Aeropyrum pernix [Nishimura 2010]
- evolution (despite the unique nature of the binuclear active site of CO dehydrogenase the enzyme is clearly a member of the xanthine oxidase family of molybdenum-containing enzymes); Afipia carboxidovorans [Hille 2015]
- evolution (the Mo- and Cu-containing CO dehydrogenase from Oligotropha carboxydovorans is both mechanistically and structurally distinct from the extremely O2-sensitive Ni- and Fe-containing CO dehydrogenase from organisms such as Moorella thermoacetica or Methanosarcina barkerii. On the basis of overall architecture and sequence homology, the Mo/Cu CO dehydrogenase belongs to the xanthine oxidase family of enzymes but is unique among members of this large and broadly distributed family in several regards: the reaction catalyzed is not formally a hydroxylation reaction involving hydride abstraction from substrate. The enzyme utilizes ubiquinone as the oxidizing substrate rather than O2 or NADas oxidizing substrate, and, most significantly, its unique binuclear active site contains copper as well as molybdenum); Afipia carboxidovorans [Wilcoxen 2013]
- evolution (the enzyme belongs to the XOR family) [Wilcoxen 2011b]
- evolution (the enzyme belongs to the molybdenum hydroxylase (xanthine oxidase) family of Mo enzymes); Afipia carboxidovorans [Pelzmann 2014]
- evolution (the enzyme belongs to the noncanonical members of the xanthine oxidase family. The Mo-containing CO dehydrogenase from Oligotropha carboxidovorans and related organisms is distinct from the highly O2-sensitive Ni/Fe-containing CO dehydrogenase from obligate anaerobes such as Clostridum thermoaceticum or Methanosarcina barkerii. Quinones are unusual physiological oxidants for this family of enzymes, the overall fold of the FAD-containing domain of CO dehydrogenase resembles the dehydrogenase rather than the oxidase form of the bovine xanthine oxidoreductase, particularly with regard to the position of the mobile loop referred to above that is involved in the Dto-O conversion, but there are significant differences in the environment of the FAD in CO dehydrogenase and xanthine dehydrogenase. A Lys-Asp pair near the pyrimidine subnucleus of the flavin is preserved, for example, but the positions of the Ile and aromatic residues are reversed, with the Ile on the re side and Tyr (a Phe in the bovine enzyme) on the si side of the isoalloxazine ring); Afipia carboxidovorans [Wilcoxen 2011a]
- evolution (the enzyme is a member of the xanthine oxidase (XO) family of pyranopterin molybdenum enzymes that typically catalyse the oxidative hydroxylation of N-heterocyle and aldehyde); Hydrogenophaga pseudoflava [Stein 2014]
- evolution (the enzyme is a member of the xanthine oxidase (XO) family of pyranopterin molybdenum enzymes that typically catalyse the oxidative hydroxylation of N-heterocyle and aldehyde substrates); Afipia carboxidovorans [Stein 2014]
- evolution (the sequences of CutMSL are highly conserved in CO-DHs and other molybdenum-containing hydroxylases); Hydrogenophaga pseudoflava [Kang 1999]
- evolution CO dehydrogenase is a prototype of the molybdenum hydroxylase sequence family; Afipia carboxidovorans [Gremer 2000]
- malfunction (metal cluster composition, structure and function of CO dehydrogenase synthesized in mutants of Oligotropha carboxidovorans strain OM5 in which the genes coxE, coxF and coxG are disrupted by insertional mutagenesis, recombinant expression in Escherichia coli strain S17-1, overview. Mutants in coxG retain the ability to utilize CO, although at a lower growth rate. They contain a regular CO dehydrogenase with a functional catalytic site. Disruption of coxD leads to a phenotype of D-km which is impaired in the utilization of CO, whereas the utilization of H2 plus CO2 is not affected. The deletion of coxG leads to a phenotype which is still able to utilize CO, although the generation time increases considerably from 21 h (wild-type) to 149 h. Under appropriate induction conditions, bacteria synthesize a fully assembled apo-CO dehydrogenase, which cannot oxidize CO. Apo-CO dehydrogenase contains a [MoO3] site in place of the [CuSMoO2] clusters); Afipia carboxidovorans [Pelzmann 2014]
- malfunction (the removal of Cu and S from the active site changes the functional [CuSMoO2] centre into a non-functional [MoO3] centre); Afipia carboxidovorans [Resch 2005]
- malfunction (thiol inhibition of CO dehydrogenase may be a physiologically important mechanism of enzyme regulation); Afipia carboxidovorans [Hille 2015]
- metabolism (carbon monoxide dehydrogenase (CODH) is a key enzyme of carbon monoxide metabolism in carboxydotrophic bacteria, it catalyzes carbon monoxide oxidation); Aeropyrum pernix [Nishimura 2010]
- metabolism (four other genes (coxB, coxC, coxH and coxK) are predicted to encode proteins possessing one (CoxB) to as many as nine (CoxK) transmembrane helices, one or more of which are likely to be involved in anchoring CO dehydrogenase to its physiological position on the inner side of the cytoplasmic membrane); Afipia carboxidovorans [Hille 2015]
- metabolism (the CoxD protein is a distinct AAA+ ATPase. CoxD operates in the maturation of the CO dehydrogenase bimetallic cluster, particularly in the sulfuration of the [MoO3]-site and in ATP-dependent chaperone function. The genes coxE and coxF are both obligatory for the utilization of CO as a growth substrate); Afipia carboxidovorans [Pelzmann 2014]
- metabolism (the enzyme catalyzes the critical first step in this process, the oxidation of CO to CO2 with the reducing equivalents thus obtained ultimately being passed on ultimately to a CO-insensitive terminal oxidase); Afipia carboxidovorans [Wilcoxen 2011a]
- physiological function (Oligotropha carboxidovorans is a carboxydotrophic bacterium capable of aerobic, chemolithoautotrophic growth using COas a sole source of carbon and energy. The key enzyme involved in this facultative metabolism is an air-stable molybdenum-containing CO dehydrogenase that catalyzes the oxidation of CO to CO2); Afipia carboxidovorans [Zhang 2010]
- physiological function (carbon monoxide dehydrogenase from Oligotropha carboxydovorans catalyzes the oxidation of carbon monoxide to carbon dioxide, providing the organism both a carbon source and energy for growth. In the oxidative half of the catalytic cycle, electrons gained from CO are ultimately passed to the electron transport chain of the Gram-negative organism. Quinones are catalytically competent as proximal acceptor of reducing equivalents from the enzyme) [Wilcoxen 2011b]
- physiological function (carbon monoxide dehydrogenases are key to the generation of a proton motive force across the cytoplasmic membrane for ATP synthesis or cooperate with acetyl-CoA synthase in the biosynthesis of acetyl-CoA); Afipia carboxidovorans [Pelzmann 2014]
- physiological function (the enzyme catalyzes the oxidation of CO to CO2, thereby providing carbon and energy to the organism and maintaining subtoxic levels of CO in the troposphere); Afipia carboxidovorans [Gourlay 2006]
- physiological function (the enzyme is a molybdenum-containing iron-sulfur flavoprotein and is the key enzyme in the chemolithoautotrophic utilization of CO by Oligotropha carboxidovorans strain OM5. Conserved protein building blocks constitute CODH and the other molybdenum hydroxylases); Afipia carboxidovorans [Schubel 1995]
- physiological function the heterodinucleating ligand LH2, i.e. (E)-3-(((2,7-di-tert-butyl-9,9-dimethyl-5-((pyridin-2-ylmethylene)amino)-9H-xanthen-4-yl)amino)methyl)benzene-1,2-diol functions as functional model of the bimetallic active site found in Mo-Cu carbon monoxide dehydrogenase. Treatment of LH2 with either Cu(I) or M(VI) (M = Mo, W) sources leads to the site-selective incorporation of the respective metals. The incorporation of both Mo(VI) and Cu(I) into L forms a highly reactive heterobimetallic complex [MoVIO3CuI(L)](NEt4)2, that triggers oxidation reactivity, in which a nucleophilic Mo(VI) trioxo attacks Cu(I)-bound imine. The major product of the reaction is a molybdenum(VI) complex [Mo(L')O2](NEt4) coordinated by a modified ligand L' that contains a new C-O bond in place of the imine functionality; synthetic construct [Hollingsworth 2018]
- the formation of the heterotrimeric complex composed of the apoflavoprotein, the molybdoprotein, and the iron-sulfur protein involves structural changes that translate into the conversion of the apoflavoprotein from non-FAD binding to FAD binding; Afipia carboxidovorans [Gremer 2000]

Localisation:
- cytosol; Bradyrhizobium japonicum [Lorite 2000]
- membrane (role of the pleckstrin homology domain of enzyme CoxG in recruiting CO dehydrogenase to the cytoplasmic membrane enabling electron transfer from the enzyme to the respiratory chain); Afipia carboxidovorans [Pelzmann 2014]
- membrane (the enzyme's physiological position is on the inner side of the cytoplasmic membrane, membrane associated, if not membrane-integral); Afipia carboxidovorans [Hille 2015]

Source tissue:
- Oligotropha carboxidovorans is aerobe and able to grow with CO as sole source of both carbon and energy; Afipia carboxidovorans [Wilcoxen 2011a]
- culture condition:CO-grown cell (chemolithoautotrophic, CO-dependent growth of strain 110spc4, carbon monoxide as a sole energy and carbon source under aerobic conditions); Bradyrhizobium japonicum [Lorite 2000]

Post-translational modification:
- enzyme from Hydrogenophaga pseudoflava reveals a unique posttranslationally modified Cg-hydroxy-Arg384 residue which precedes the catalytically essential S-selanyl-Cys385 in the active-site loop; Hydrogenophaga pseudoflava [Hanzelmann 2000]

Variants:
- metal cluster composition, structure and function of CO dehydrogenase synthesized in mutants of Oligotropha carboxidovorans strain OM5 in which the genes coxE, coxF and coxG are disrupted by insertional mutagenesis, recombinant expression in Escherichia coli strain S17-1, overview. Mutants in coxG retain the ability to utilize CO, although at a lower growth rate. They contain a regular CO dehydrogenase with a functional catalytic site. The CoxD protein is a distinct AAA+ ATPase. CoxD operates in the maturation of the CO dehydrogenase bimetallic cluster, particularly in the sulfuration of the [MoO3]-site and in ATP-dependent chaperone function. Disruption of coxD leads to a phenotype of D-km which is impaired in the utilization of CO, whereas the utilization of H2 plus CO2 is not affected. Under appropriate induction conditions, bacteria synthesize a fully assembled apo-CO dehydrogenase, which cannot oxidize CO. Apo-CO dehydrogenase contained a [MoO3] site in place of the [CuSMoO2] clusters. The genes coxE and coxF are both obligatory for the utilization of CO as a growth substrate; Afipia carboxidovorans [Pelzmann 2014]
- the flavoprotein can be removed from CO dehydrogenase by dissociation with sodium dodecylsulfate, the resulting M(LS)2- or (LS)2-structured CO dehydrogenase species can be reconstituted with the recombinant apoflavoprotein produced in Escherichia coli. Binding of FAD to the reconstituted deflavo (LMS)2 species occurs with second-order kinetics and high affinity. Same fold and binding of the flavoprotein as in wild-type CO dehydrogenase, whereas the S-selanylcysteine 388 in the active-site loop on the molybdoprotein is disordered. The structural changes related to heterotrimeric complex formation or FAD binding are transmitted to the iron-sulfur protein, structural and functional analysis of FAD binding in CO dehydrogenase; Afipia carboxidovorans [Gremer 2000]

Subunits:
- Mo-CODH is composed of a heterotrimer, each heterotrimer has a molybdopterin (L-subunit) that contains the molybdopterin-cytosine dinucleotide (MCD)-type of molybdenum cofactor, a flavoprotein (M-subunit) that contains the flavin adenine dinucleotide (FAD) cofactor, and an iron-sulfur protein (S-subunit) carrying type I and II [2Fe-2S] clusters; Aeropyrum pernix [Nishimura 2010]
- active site and cofactor binding structure, overview; Hydrogenophaga pseudoflava [Hanzelmann 2000]
- the the active site molybdenum center is located in the large subunit, while the medium subunit contains FAD, and the small subunit contains the [2Fe-2S]-clusters; Afipia carboxidovorans [Wilcoxen 2011a]
- heterohexamer; Afipia carboxidovorans [Pelzmann 2014]
- heterohexamer ((abc)2 structure, each protomer of the enzyme has a small subunit (CoxS, 18 kDa) with two [2Fe-2S] iron-sulfur clusters, a medium subunit (CoxM, 30 kDa) that possesses FAD, and a large subunit (CoxL, 89 kDa) that has the active site binuclear center); Afipia carboxidovorans [Hille 2015]
- heterohexamer ((alphabetagamma)2 hexamer, with a large subunit (coxL, 88.7 kDa) containing the binuclear active site, a medium subunit (coxM, 30.2 kDa) with FAD, and a small subunit (coxS, 30.2 kDa) containing two spinach ferredoxin-like [2Fe-2S] clusters); Afipia carboxidovorans [Wilcoxen 2013]
- heterohexamer ((alphabetagamma)2, 2 * 75000, large subunit, + 1 * 28400, medium subunit, + 1 * 17200, small subunit, SDS-PAGE); Bradyrhizobium japonicum [Lorite 2000]
- heterohexamer ((alphabetagamma)2, 2 * 89000, large subunit, + 1 * 30000, medium subunit, + 1 * 1800, small subunit, SDS-PAGE); Afipia carboxidovorans [Wilcoxen 2011a]
- heterohexamer (CO dehydrogenase is composed of a 88.7 kDa molybdoprotein (L subunit), a 30.2 kDa flavoprotein (M subunit), and a 17.8 kDa iron-sulfur protein (S subunit) in a (LMS)2 subunit composition); Afipia carboxidovorans [Resch 2005]
- heterohexamer (CO dehydrogenase is composed of an 88.7-kDa molybdoprotein (subunit L), a 30.2-kDa flavoprotein (subunit M), and a 17.8-kDa iron-sulfur protein (subunit S). It is organized as a dimer of LMS heterotrimers); Afipia carboxidovorans [Dobbek 1999]
- heterohexamer (the functional enzyme is a (alphabetagamma)2 hexamer that consists of a small 17.8 kDa subunit (CoxS) containing two [2Fe-2S] clusters, a medium 30.2 kDa subunit (CoxM) containing an FAD cofactor, and a large 88.7 kDa subunit (CoxL) that possesses the molybdenum center) [Wilcoxen 2011b]
- heterohexamer (alphabetagamma)2, 2 * 88700, large subunit, + 2 * 30200, medoum subunit, + 2 * 17800, small subunit, SDS-PAGE; Afipia carboxidovorans [Gremer 2000]
- More the enzyme is an S-selanylcysteine-containing 88.7-kDa molybdoprotein, a 17.8-kDa iron-sulfur protein, and a 30.2-kDa flavoprotein in a (LMS)2 subunit structure; Afipia carboxidovorans [Gremer 2000]
- oligomer (LM2S structure, 1 x 86700, large subunit L, + 1 * 34500, medium subunit M, + 1 * 12600, small subunit S, SDS-PAGE); Aeropyrum pernix [Nishimura 2010]
- oligomer (x * 87224, large subunit, + x * 30694, medium subunit, + x * 17752, small subunit, sequence calculation); Hydrogenophaga pseudoflava [Kang 1999]

Molecular weight:
- 12600 Da (LM2S structure, 1 x 86700, large subunit L, + 1 * 34500, medium subunit M, + 1 * 12600, small subunit S, SDS-PAGE); Aeropyrum pernix [Nishimura 2010]
- 163700 Da (gel filtration); Aeropyrum pernix [Nishimura 2010]
- 168100 Da (about, sequence calculation); Aeropyrum pernix [Nishimura 2010]
- 17200 Da ((alphabetagamma)2, 2 * 75000, large subunit, + 1 * 28400, medium subunit, + 1 * 17200, small subunit, SDS-PAGE); Bradyrhizobium japonicum [Lorite 2000]
- 17752 Da (x * 87224, large subunit, + x * 30694, medium subunit, + x * 17752, small subunit, sequence calculation); Hydrogenophaga pseudoflava [Kang 1999]
- 17800 (alphabetagamma)2, 2 * 88700, large subunit, + 2 * 30200, medoum subunit, + 2 * 17800, small subunit, SDS-PAGE; Afipia carboxidovorans [Gremer 2000]
- 230000 Da (native PAGE); Bradyrhizobium japonicum [Lorite 2000]
- 28400 Da ((alphabetagamma)2, 2 * 75000, large subunit, + 1 * 28400, medium subunit, + 1 * 17200, small subunit, SDS-PAGE); Bradyrhizobium japonicum [Lorite 2000]
- 285000 Da (gel filtration); Afipia carboxidovorans [Kaufmann 2018]
- 30000 Da ((alphabetagamma)2, 2 * 89000, large subunit, + 1 * 30000, medium subunit, + 1 * 1800, small subunit, SDS-PAGE); Afipia carboxidovorans [Wilcoxen 2011a]
- 30200 (alphabetagamma)2, 2 * 88700, large subunit, + 2 * 30200, medoum subunit, + 2 * 17800, small subunit, SDS-PAGE; Afipia carboxidovorans [Gremer 2000]
- 30694 Da (x * 87224, large subunit, + x * 30694, medium subunit, + x * 17752, small subunit, sequence calculation); Hydrogenophaga pseudoflava [Kang 1999]
- 34500 Da (LM2S structure, 1 x 86700, large subunit L, + 1 * 34500, medium subunit M, + 1 * 12600, small subunit S, SDS-PAGE); Aeropyrum pernix [Nishimura 2010]
- 41000 recombinant monomeric deflavo medium subunit, gel filtration; Afipia carboxidovorans [Gremer 2000]
- 75000 Da ((alphabetagamma)2, 2 * 75000, large subunit, + 1 * 28400, medium subunit, + 1 * 17200, small subunit, SDS-PAGE); Bradyrhizobium japonicum [Lorite 2000]
- 87224 Da (x * 87224, large subunit, + x * 30694, medium subunit, + x * 17752, small subunit, sequence calculation); Hydrogenophaga pseudoflava [Kang 1999]
- 88700 (alphabetagamma)2, 2 * 88700, large subunit, + 2 * 30200, medoum subunit, + 2 * 17800, small subunit, SDS-PAGE; Afipia carboxidovorans [Gremer 2000]
- 89000 Da ((alphabetagamma)2, 2 * 89000, large subunit, + 1 * 30000, medium subunit, + 1 * 1800, small subunit, SDS-PAGE); Afipia carboxidovorans [Wilcoxen 2011a]

pH optimum:
- 7.2; Afipia carboxidovorans [Zhang 2010]
- 7.2 (assay at); Hydrogenophaga pseudoflava, Afipia carboxidovorans [Kang 1999, Wilcoxen 2013]
- 7.5 (assay at); Bradyrhizobium japonicum [Lorite 2000]
- 8 (assay at); Aeropyrum pernix [Nishimura 2010]
- 8.2 (assay at, reconstituted enzyme); Afipia carboxidovorans [Resch 2005]

pH range:
- 5.5-10 (only modest loss of activity at these extreme pHs indicates that ionization of functional groups in the active site is not as critical to catalysis for CODH); Afipia carboxidovorans [Zhang 2010]

Temperature optimum:
- 25 °C (assay at); Afipia carboxidovorans [Zhang 2010, Wilcoxen 2013]
- 30 assay at; Afipia carboxidovorans [Gremer 2000]
- 30 °C (assay at); Hydrogenophaga pseudoflava, Bradyrhizobium japonicum [Kang 1999, Lorite 2000]
- 37 °C (assay at, reconstituted enzyme); Afipia carboxidovorans [Resch 2005]
- 95 °C; Aeropyrum pernix [Nishimura 2010]

pI:
- 5.88 (large subunit, sequence calculation); Hydrogenophaga pseudoflava [Kang 1999]
- 7.77 (small subunit, sequence calculation); Hydrogenophaga pseudoflava [Kang 1999]
- 8.43 (medium subunit, sequence calculation); Hydrogenophaga pseudoflava [Kang 1999]

Thermal stability:
- 100 °C (purifed enzyme, pH 8.0, 10 min, 30% of optimal activity remains); Aeropyrum pernix [Nishimura 2010]
- 75 °C (purifed enzyme, pH 8.0, 10 min, 65% of optimal activity remains); Aeropyrum pernix [Nishimura 2010]

Crystal structure:
- crystal structure analysis; Afipia carboxidovorans [Wilcoxen 2011a]
- crystallization at high (Moplus CODH)cand low intracellular molybdenum content (Mominus CODH), hanging drop vapour-diffusion method, Moplus CODH species at 2.5 units/mg obtained by mixing 0.006 ml of protein in 50 mM Hepes/NaOH, pH 7.2, with 0.002 ml of reservoir solution containing 1.1 M NaK-tartrate, 0.3 M (NH4)H2PO4, pH 7.2, 3% w/v methylpentanediol, and 10 mM dithioerythritol, 1-2 weeks, 4°C, from the Mominus CODH species (0.02 units/mg) under the same crystallization conditions only strong bunched crystals in a brown precipitate emerge. Crystals suitable for X-ray data collection are prepared by repeated washing of these crystals with crystallizing agent to remove precipitate, redissolving of crystals in 50 mM Hepes/NaOH followed by recrystallization under the above conditions, X-ray diffraction structure determination and analysis at 2.25 A and 2.35 A resolution, respectively; Hydrogenophaga pseudoflava [Hanzelmann 2000]
- enzyme in complex with inhibitor n-butylisonitrile, PDB ID 1N62, structure analysis; Afipia carboxidovorans [Hille 2015]
- purified reconstituted enzyme, hangig drop vapour diffusion method, X-ray diffraction structure determination and analysis at 1.7 A resolution; Afipia carboxidovorans [Resch 2005]
- vapor diffusion method using 0.8 M KH2PO4, 0.8 M NaH2PO4, 2% MPD, and 100 mM HEPES, pH 7.3, crystals containing cyanide are cocrystallized in the presence of 4 mM potassium cyanide, X-ray diffraction structure determination and analysis at 2.36-2.5 A resolution; Afipia carboxidovorans [Dobbek 1999]

Cloning:
- expression in Escherichia coli; Afipia carboxidovorans [Kaufmann 2018]
- genes coxS, coxM, and coxL, DNA and amino acid sequence determination and analysis, sequence comparisons with Aeropyrum pernix strain K1, phylogenetic analysis; Aeropyrum pernix [Nishimura 2010]
- genes coxS, coxM, and coxL, recombinant expression of FAD-reconstituted enzyme and of monomeric deflavo medium subunit in Escherichia coli strain BL21(DE3), subcloning in Escherichia coli strain DH5alpha; Afipia carboxidovorans [Gremer 2000]
- genes cutM, cutS, and cutL, gene cluster cutMSL, DNA and amino acid sequence determination and anakysis, sequence comparisons, genetic organization; Hydrogenophaga pseudoflava [Kang 1999]
- large, medium, and small subunits of CODH are encoded by the structural genes coxL, coxM, and coxS, respectively. They reside on a 128-kb megaplasmid pHCG3, DNA and amino acid sequence determination and analysis, and molecular organization of the coxMSL gene cluster, sequence comparisons; Afipia carboxidovorans [Schubel 1995]
- the enzyme is encoded by the coxMSL structural genes in the megaplasmid-localized coxBCMSLDEFGHIK gene cluster; Afipia carboxidovorans [Hille 2015]
- the enzyme is encoded by the megaplasmid-localized coxBCMSLDEFGHIK gene cluster, the cosMSL structural genes encoding the enzyme; Afipia carboxidovorans [Wilcoxen 2011a]

Purification:
- native enzyme 13fold to homogeneity by ultracentrifugation, anion exchange chromatography, ultrafiltration, hydroxyapatite chromatography, again ultrafiltration, and gel filtration; Aeropyrum pernix [Nishimura 2010]
- native enzyme 21fold from cell-free extract by ultracentrifugation, anion exchange chroomatography, ultrafiltration, hydrophobic interaction chromatography, ultrafiltration, and gel filtration; Bradyrhizobium japonicum [Lorite 2000]
- native enzyme by ammonium sulfate fractionation, dialysis, and anion exchange chromatography, followed by ultrafiltration, and gel filtration; Hydrogenophaga pseudoflava [Kang 1999]
- recombinant protein, purification by Ni-NTA and size exclusion chromatography; Afipia carboxidovorans [Kaufmann 2018]
- recombinant recombinant M subunit 8fold by ultracentrifugation, anion exchange chromatography, and gel filtration from Escherichia coli strain BL21(DE3); Afipia carboxidovorans [Gremer 2000]

Renaturation:
- reconstitution of 50% enzyme activity by in vitro reconstitution of the active site through the supply of sulfide first and subsequently of Cu(I) under reducing conditions. Immature forms of CO dehydrogenase isolated from the bacterium, which are deficient in S and/or Cu at the active site, are similarly activated. The [CuSMoO2] cluster is properly reconstructed; Afipia carboxidovorans [Resch 2005]

References:
[Schubel 1995] Schubel, U.; Kraut, M.; Morsdorf, G.; Meyer, O. Molecular characterization of the gene cluster coxMSL encoding the molybdenum-containing carbon monoxide dehydrogenase of Oligotropha carboxidovorans (1995), J. Bacteriol., 177, 2197-2203.
[Dobbek 1999] Dobbek, H.; Gremer, L.; Meyer, O.; Huber, R. Crystal structure and mechanism of CO dehydrogenase, a molybdo iron-sulfur flavoprotein containing S-selanylcysteine (1999), Proc. Natl. Acad. Sci. USA, 96, 8884-8889.
[Kang 1999] Kang, B.S.; Kim, Y.M. Cloning and molecular characterization of the genes for carbon monoxide dehydrogenase and localization of molybdopterin, flavin adenine dinucleotide, and iron-sulfur centers in the enzyme of Hydrogenophaga pseudoflava (1999), J. Bacteriol., 181, 5581-5590.
[Lorite 2000] Lorite, M.J.; Tachil, J.; Sanjuan, J.; Meyer, O.; Bedmar, E.J. Carbon monoxide dehydrogenase activity in Bradyrhizobium japonicum (2000), Appl. Environ. Microbiol., 66, 1871-1876.
[Hanzelmann 2000] Hanzelmann, P.; Dobbek, H.; Gremer, L.; Huber, R.; Meyer, O. The effect of intracellular molybdenum in Hydrogenophaga pseudoflava on the crystallographic structure of the seleno-molybdo-iron-sulfur flavoenzyme carbon monoxide dehydrogenase (2000), J. Mol. Biol., 301, 1221-1235.
[Nishimura 2010] Nishimura, H.; Nomura, Y.; Iwata, E.; Sato, N.; Sako, Y. Purification and characterization of carbon monoxide dehydrogenase from the aerobic hyperthermophilic archaeon Aeropyrum pernix (2010), Fish. Sci., 76, 999-1006.
[Wilcoxen 2011a] Wilcoxen, J.; Snider, S.; Hille, R. Substitution of silver for copper in the binuclear Mo/Cu center of carbon monoxide dehydrogenase from Oligotropha carboxidovorans (2011), J. Am. Chem. Soc., 133, 12934-12936.
[Zhang 2010] Zhang, B.; Hemann, C.F.; Hille, R.; J. Biol. Chem. 285, 12571-12578 (2010) Kinetic and spectroscopic studies of the molybdenum-copper CO dehydrogenase from Oligotropha carboxidovorans
[Wilcoxen 2011b] Wilcoxen, J.; Zhang, B.; Hille, R. Reaction of the molybdenum- and copper-containing carbon monoxide dehydrogenase from Oligotropha carboxydovorans with quinones (2011), Biochemistry, 50, 1910-1916.
[Stein 2014] Stein, B.; Kirk, M. Orbital contributions to CO oxidation in Mo-Cu carbon monoxide dehydrogenase (2014), Chem. Commun. (Camb.), 50, 1104-1106.
[Gourlay 2006] Gourlay, C.; Nielsen, D.; White, J.; Knottenbelt, S.; Kirk, M.; Young, C. Paramagnetic active site models for the molybdenum-copper carbon monoxide dehydrogenase (2006), J. Am. Chem. Soc., 128, 2164-2165.
[Gremer 2000] Gremer, L.; Kellner, S.; Dobbek, H.; Huber, R.; Meyer, O. Binding of flavin adenine dinucleotide to molybdenum-containing carbon monoxide dehydrogenase from Oligotropha carboxidovorans. Structural and functional analysis of a carbon monoxide dehydrogenase species in which the native flavoprotein has been replaced by its recombinant counterpart produced in Escherichia coli (2000), J. Biol. Chem., 275, 1864-1872.
[Wilcoxen 2013] Wilcoxen, J.; Hille, R. The hydrogenase activity of the molybdenum/copper-containing carbon monoxide dehydrogenase of Oligotropha carboxidovorans (2013), J. Biol. Chem., 288, 36052-36060.
[Resch 2005] Resch, M.; Dobbek, H.; Meyer, O. Structural and functional reconstruction in situ of the [CuSMoO 2] active site of carbon monoxide dehydrogenase from the carbon monoxide oxidizing eubacterium Oligotropha carboxidovorans (2005), J. Biol. Inorg. Chem., 10, 518-528.
[Pelzmann 2014] Pelzmann, A.; Mickoleit, F.; Meyer, O. Insights into the posttranslational assembly of the Mo-, S- and Cu-containing cluster in the active site of CO dehydrogenase of Oligotropha carboxidovorans (2014), J. Biol. Inorg. Chem., 19, 1399-1414.
[Hille 2015] Hille, R.; Dingwall, S.; Wilcoxen, J. The aerobic CO dehydrogenase from Oligotropha carboxidovorans (2015), J. Biol. Inorg. Chem., 20, 243-251.
[Kaufmann 2018] Kaufmann, P.; Duffus, B.R.; Teutloff, C.; Leimkuehler, S. Functional Studies on Oligotropha carboxidovorans molybdenum-copper CO dehydrogenase produced in Escherichia coli (2018), Biochemistry, 57, 2889-2901 .
[Hollingsworth 2018] Hollingsworth, T.S.; Hollingsworth, R.L.; Lord, R.L.; Groysman, S. Cooperative bimetallic reactivity of a heterodinuclear molybdenum-copper model of Mo-Cu CODH (2018), Dalton Trans., 47, 10017-10024 .